Agrp (MGI:MGI:892013)
Organism: Mus musculus
Type: Gene Ontology causal activity model

Annotated activities:
- Agrp acts causally upstream of or within adult feeding behavior [direct assay: PMID 17873059]
- Agrp acts causally upstream of or within neuropeptide signaling pathway [direct assay: PMID 9311920]
- Agrp has neuropeptide hormone activity [direct assay: PMID 9311920]